Pathway figure: Regulation of intracellular cAMP in platelets by thrombin
Paper: Thrombin regulates intracellular cyclic AMP concentration in human platelets through phosphorylation/activation of phosphodiesterase 3A. Wei Zhang, et al. Blood. 2007 Sep 1;110(5):1475-1482. PMC1975837, F7

Caption: Regulation of intracellular cAMP in platelets by thrombin. Thrombin restricts intracellular cAMP content by suppression of synthesis from ATP and acceleration of hydrolysis of cAMP to 5′AMP by PDE3A. After activation of PAR-1, thrombin inhibits adenylate cyclase either through PAR1-coupled Gi protein directly, through Gq protein directly, or through Gq protein-induced of ADP from dense granules via the PLCβ pathway. In the latter, secreted ADP binds to the outside surface P2Y12 receptor, which is coupled to Gi2 to inhibit adenylate cyclase. Furthermore, thrombin via PAR-1 links to Gq, stimulates PI3K and PDK1, which in turn phosphorylates Akt, which in turn phosphorylates PDE3A. Elevation of PDE3A lowers intracellular cAMP content.
